# G10113 <=> 2 5-Dehydro-4-deoxy-D-glucuronate
KEGG reaction R06249

## Equation
G10113 <=> 2 5-Dehydro-4-deoxy-D-glucuronate

## Compounds
* 5-Dehydro-4-deoxy-D-glucuronate (C04053, C6H8O6)

## Enzymes
* oligogalacturonide lyase (EC 4.2.2.6)

## Comment
* Same as: R04382
